Reaction: succinate [side 1] + plastoquinone-9 [side 2] = plastoquinol-9 [side 2] + fumarate [side 1]
Mass and charge balanced. Transport between compartments.
Compounds:
- succinate (MNXM25; chebi:30031), C4H4O4, charge -2, SMILES O=C([O-])CCC(=O)[O-]
- plastoquinone-9 (MNXM732531; chebi:28377), C53H80O2, charge 0, SMILES CC(C)=CCC/C(C)=C/CC/C(C)=C/CC/C(C)=C/CC/C(C)=C/CC/C(C)=C/CC/C(C)=C/CC/C(C)=C/CC/C(C)=C/CC1=CC(=O)C(C)=C(C)C1=O
- plastoquinol-9 (MNXM6387; chebi:28026), C53H82O2, charge 0, SMILES CC(C)=CCC/C(C)=C/CC/C(C)=C/CC/C(C)=C/CC/C(C)=C/CC/C(C)=C/CC/C(C)=C/CC/C(C)=C/CC/C(C)=C/CC1=C(O)C(C)=C(C)C(O)=C1
- fumarate (MNXM737340; chebi:29806), C4H2O4, charge -2, SMILES O=C([O-])/C=C/C(=O)[O-]

The same reaction in each source database:
- MetaCyc: succinate [outside] + a plastoquinone [inside] => fumarate [outside] + a plastoquinol [inside]

Names: succinate dehydrogenase
EC numbers: 1.3.5.1 (succinate dehydrogenase)
Source identifiers: MetaCyc RXN1YI0-14
MetaNetX MNXR193947
